Thermodynamics of the reactions of D-octopine dehydrogenase (EC 1.5.1.11), NIST TECRDB

N-2-(D-1-carboxyethyl)-L-arginine(aq) + NAD(aq) + H2O(l) = L-arginine(aq) + pyruvate(aq) + NADH(aq)
  Meinardus-Hager G.; Gdde G.; J. Comp. Physiol. B; 156 873 (1986) . Method: spectrophotometry. Buffer: potassium phosphate (0.20 mol dm-3).
  - K' 3E-06, T 298.15 K, pH 7, rating C